Candidate Homo sapiens genes, from OCR of the figure and alias matching: CD300A, CEACAM1, TIGIT, PVR, CSK

Caption: The signaling pathways mediated by iPRRs and their regulation. iPRRs predominantly transmit inhibitory signals through motifs of ITIMs or ITSM located in their cytoplasmic tails. Upon receptor ligation, these motifs undergo phosphorylation, triggering the recruitment of inhibitory effectors containing SH2 domains, such as SHP-1, SHP-2, SHIP, and Csk. The known group of iPRRs currently includes Siglec-10, CD300a/f, Siglecs 2,3,5–11, CEACAM1, LILRB1 (CD85j), LILRB3 (CD85a), TIGIT, PVR, LAIR-1, and SIRL-1. In scenarios where tolerating damage is advantageous for the host, DAMPs or PAMPs can trigger iPRRs to dampen the immune response. Conversely, when damage cannot be tolerated, DAMPs or PAMPs signal via activating PRRs to initiate a robust immune response. The relative abundance of PRRs and iPRRs, along with their corresponding ligands, dictates the intensity of the ensuing immune reaction. This figure is created by BioRender (https://app.biorender.com)
Paper: Pattern recognition receptors: function, regulation and therapeutic potential. Ruochan Chen, et al. Signal Transduct Target Ther. 2025;10(NA). PMC12246121, F4
Pathway figure: Signaling pathways mediated by iPRRs and their regulation
